ASB5: pathway-derived functional interactions
Reactome functional interaction network. Organism: Homo sapiens.

- ASB5 is acted on by [catalysis] COPS2, COPS3, COPS4, COPS5, COPS6, COPS7A, COPS7B, COPS8, GPS1.
- ASB5 is functionally linked, without direction, to [same complex, shared input] CAND1, CCDC22, COMMD1, DCUN1D1, NEDD8, UBE2F.
- ASB5 is functionally linked, without direction, to [same complex] CUL5, ELOB, ELOC, RNF7.